3-(5'-hydroxymethyl-2'-furyl)-1-benzylindazole
Homo sapiens, Comparative Toxicogenomics Database, MeSH C090937

3-(5'-hydroxymethyl-2'-furyl)-1-benzylindazole results in increased expression of protein:
- BAX, TP53 (PMID 19481069)
- ALOX15 (PMID 16166323)
- PRKG1 (PMID 11602670)

3-(5'-hydroxymethyl-2'-furyl)-1-benzylindazole results in increased activity of protein:
- CASP3 (PMID 19481069)
- MAPK8 (PMID 11051267)

3-(5'-hydroxymethyl-2'-furyl)-1-benzylindazole results in decreased expression of protein:
- BCL2 (PMID 19481069)

3-(5'-hydroxymethyl-2'-furyl)-1-benzylindazole affects the localization of protein:
- CYCS (PMID 19481069)

3-(5'-hydroxymethyl-2'-furyl)-1-benzylindazole results in decreased activity of protein:
- HIF1A (PMID 19640849)

Interactions in context:
- 3-(5'-hydroxymethyl-2'-furyl)-1-benzylindazole inhibits the reaction [Digoxin results in increased expression of ABCB1 mRNA] (PMID 19647009)
- 3-(5'-hydroxymethyl-2'-furyl)-1-benzylindazole inhibits the reaction [Digoxin results in increased expression of ABCB1 protein] (PMID 19647009)
- 3-(5'-hydroxymethyl-2'-furyl)-1-benzylindazole inhibits the reaction [Ouabain results in increased expression of ABCB1 mRNA] (PMID 19647009)
- 3-(5'-hydroxymethyl-2'-furyl)-1-benzylindazole inhibits the reaction [Ouabain results in increased expression of ABCB1 protein] (PMID 19647009)
- [Camptothecin co-treated with 3-(5'-hydroxymethyl-2'-furyl)-1-benzylindazole] results in decreased expression of BAX protein (PMID 19481069)
- 3-(5'-hydroxymethyl-2'-furyl)-1-benzylindazole promotes the reaction [Camptothecin results in decreased expression of BCL2 protein] (PMID 19481069)
- 3-(5'-hydroxymethyl-2'-furyl)-1-benzylindazole results in increased cleavage of and results in decreased expression of BID protein (PMID 19481069)
- [Camptothecin co-treated with 3-(5'-hydroxymethyl-2'-furyl)-1-benzylindazole] results in increased cleavage of and results in decreased expression of BID protein (PMID 19481069)
- 3-(5'-hydroxymethyl-2'-furyl)-1-benzylindazole promotes the reaction [Camptothecin results in increased activity of CASP3 protein] (PMID 19481069)
- 3-(5'-hydroxymethyl-2'-furyl)-1-benzylindazole inhibits the reaction [HIF1A protein promotes the reaction [Oxygen deficiency results in increased expression of CD36 mRNA]] (PMID 19640849)
- 3-(5'-hydroxymethyl-2'-furyl)-1-benzylindazole inhibits the reaction [HIF1A protein promotes the reaction [Oxygen deficiency results in increased expression of CD36 protein]] (PMID 19640849)
- 3-(5'-hydroxymethyl-2'-furyl)-1-benzylindazole promotes the reaction [Camptothecin affects the localization of CYCS protein] (PMID 19481069)
- 3-(5'-hydroxymethyl-2'-furyl)-1-benzylindazole inhibits the reaction [Oxygen deficiency results in increased expression of EPO mRNA] (PMID 11286986)
- 3-(5'-hydroxymethyl-2'-furyl)-1-benzylindazole affects the folding of [Nitric Oxide binds to [GUCY1A1 protein binds to GUCY1B1 protein]] (PMID 11744065)
- GUCY1A1 protein mutant form inhibits the reaction [3-(5'-hydroxymethyl-2'-furyl)-1-benzylindazole results in increased abundance of Cyclic GMP] (PMID 24213632)
- 3-(5'-hydroxymethyl-2'-furyl)-1-benzylindazole inhibits the reaction [Cobalt results in increased expression of HIF1A protein] (PMID 11286986)
- 3-(5'-hydroxymethyl-2'-furyl)-1-benzylindazole inhibits the reaction [Deferoxamine results in increased expression of HIF1A protein] (PMID 11286986)
- 3-(5'-hydroxymethyl-2'-furyl)-1-benzylindazole inhibits the reaction [Digoxin affects the localization of HIF1A protein] (PMID 19647009)
- 3-(5'-hydroxymethyl-2'-furyl)-1-benzylindazole inhibits the reaction [Ouabain affects the localization of HIF1A protein] (PMID 19647009)
- 3-(5'-hydroxymethyl-2'-furyl)-1-benzylindazole inhibits the reaction [Oxygen deficiency results in increased expression of HIF1A protein] (PMID 11286986)
- 3-(5'-hydroxymethyl-2'-furyl)-1-benzylindazole inhibits the reaction [Oxygen deficiency results in increased expression of L1CAM mRNA] (PMID 28574600)
- 3-(5'-hydroxymethyl-2'-furyl)-1-benzylindazole inhibits the reaction [Oxygen deficiency results in increased expression of L1CAM protein] (PMID 28574600)
- 3-(5'-hydroxymethyl-2'-furyl)-1-benzylindazole inhibits the reaction [Oxygen deficiency results in increased expression of LOXL4 mRNA] (PMID 28574600)
- 3-(5'-hydroxymethyl-2'-furyl)-1-benzylindazole inhibits the reaction [Oxygen deficiency results in increased expression of NMBR mRNA] (PMID 24349381)
- 3-(5'-hydroxymethyl-2'-furyl)-1-benzylindazole inhibits the reaction [Oxygen deficiency results in increased expression of NMBR protein] (PMID 24349381)
- 3-(5'-hydroxymethyl-2'-furyl)-1-benzylindazole inhibits the reaction [Oxygen deficiency results in increased expression of SNAI1 protein] (PMID 28574600)
- 3-(5'-hydroxymethyl-2'-furyl)-1-benzylindazole inhibits the reaction [Oxygen deficiency results in increased expression of SNAI2 protein] (PMID 28574600)
- 3-(5'-hydroxymethyl-2'-furyl)-1-benzylindazole inhibits the reaction [Glucose results in decreased expression of TJP1 protein] (PMID 21617913)
- 3-(5'-hydroxymethyl-2'-furyl)-1-benzylindazole promotes the reaction [Camptothecin results in increased expression of TP53 protein] (PMID 19481069)
- 3-(5'-hydroxymethyl-2'-furyl)-1-benzylindazole inhibits the reaction [Lipopolysaccharides results in increased expression of VEGFA mRNA] (PMID 22087807)
- 3-(5'-hydroxymethyl-2'-furyl)-1-benzylindazole inhibits the reaction [Oxygen deficiency results in increased expression of VEGFA mRNA] (PMID 11286986, 28574600)
- 3-(5'-hydroxymethyl-2'-furyl)-1-benzylindazole inhibits the reaction [Oxygen deficiency results in increased expression of VEGFA protein] (PMID 28574600)

Effects on cell and tissue processes:
- 3-(5'-hydroxymethyl-2'-furyl)-1-benzylindazole inhibits the reaction [Oxygen deficiency results in increased positive regulation of cell migration], in Mammary Glands, Human, Cell Line, Tumor (PMID 28574600)
- 3-(5'-hydroxymethyl-2'-furyl)-1-benzylindazole inhibits the reaction [Oxygen deficiency results in increased positive regulation of hypoxia-inducible factor-1alpha signaling pathway], in Mammary Glands, Human, Cell Line, Tumor (PMID 28574600)
- 3-(5'-hydroxymethyl-2'-furyl)-1-benzylindazole inhibits the reaction [Glucose affects regulation of membrane permeability], in Brain, Microvessels, Endothelial Cells, Cells, Cultured (PMID 21617913)
